Reaction: reduced [NADPH--hemoprotein reductase] + (E)-4-hydroxyphenylacetaldehyde oxime + O2 = oxidized [NADPH--hemoprotein reductase] + (S)-4-hydroxymandelonitrile + 2 H2O
Not balanced or not checked.

The same reaction in each source database:
- Rhea: (E)-4-hydroxyphenylacetaldehyde oxime + reduced [NADPH--hemoprotein reductase] + O2 = (S)-4-hydroxymandelonitrile + oxidized [NADPH--hemoprotein reductase] + 2 H2O + H(+)

Names: 4-hydroxyphenylacetaldehyde oxime monooxygenase
EC numbers: 1.14.14.37 (4-hydroxyphenylacetaldehyde oxime monooxygenase)
Source identifiers: Rhea 18401
MetaNetX MNXR165946
